1-alkyl-2-acetylglycerophosphocholine esterase (EC 3.1.1.47): catalytic mechanism

2-acetyl-1-alkylglycerophosphocholine esterase, also known as known as platelet-activating factor acetylhydrolase (PAF-AH). Mammalian brain contains significant levels of platelet activating-factor (PAF), these act as a synapse messenger and transcription inducer of the early response genes c-fos and c-jun. The platelet-activating factor PAF is a potent lipid first messenger active in general cell activation, fertilisation, inflammatory and allergic reactions, asthma, HIV pathogenesis, carcinogenesis, and apoptosis. PAF has also been implicated as a messenger in long-term potentiation, a cellular model of memory formation. Inactivation of this factor is carried out by PAF-AH, a subfamily of phospholipases A2 that remove the sn-2 acetyl group. Mammalian brain contains at least three intracellular isoforms, 1b being the best characterised. From experimentation it can be assumed that PAF-AH maintains the PAF concentration within a certain range during brain development. The protein is an unusual G-protein like (alpha1/alpha2)beta trimer. PAF-AH is a heterotrimer composed of 26-,26-, and 45-Kda polypeptides. The alpha (26KDa) is the catalytic subunit. The active site is made up of a trypsin-like triad of Ser 47, His 195 and Asp 192. The other subunit is not essential for the catalytic activity. The catalytic subunit contains a single alpha/beta domain with a central, parallel, 6-stranded beta sheet. This fold is very like that found in GTPase. Experimental data has demonstrated that the catalytic subunit of brain PAF acetylhydrolase is a novel type of serine esterase.
Reference protein: Platelet-activating factor acetylhydrolase IB subunit alpha1, PAFAH1B3 (Q29460) of Bos taurus (Bovine)
Reaction: water (CHEBI:15377) + 2-acetyl-1-alkyl-sn-glycero-3-phosphocholine (CHEBI:36707) => acetate (CHEBI:30089) + 1-alkyl-sn-glycero-3-phosphocholine (CHEBI:30909) + hydron (CHEBI:15378)

Catalytic residues:
- Ser47 (Ser47 in PDB 1wab chain A, CATH 3.40.50.1110): covalently attached, hydrogen bond acceptor, hydrogen bond donor, nucleofuge, nucleophile, proton acceptor, proton donor
- Gly74 (Gly74 in PDB 1wab chain A, CATH 3.40.50.1110), main-N: electrostatic stabiliser, hydrogen bond donor
- Asn104 (Asn104 in PDB 1wab chain A, CATH 3.40.50.1110): electrostatic stabiliser, hydrogen bond donor
- Asp192 (Asp192 in PDB 1wab chain A, CATH 3.40.50.1110): activator, electrostatic stabiliser, hydrogen bond acceptor
- His195 (His195 in PDB 1wab chain A, CATH 3.40.50.1110): electrostatic stabiliser, hydrogen bond acceptor, hydrogen bond donor, proton acceptor, proton donor

Mechanism proposal 1 (rating 3 of 3): Ser47 is close to His195, the imidazole ring of His195 is hydrogen-bonded through its nitrogen (delta 1) atom to the side-chain carboxyl of Asp192. This forms a classical Ser-His-Asp triad, and Ser47 is thought to be the catalytic nucleophile. The chirality of the triad is the same as that found in the active sites of other esterases and neutral lipases, where nucleophilic attack is on the re face of the ester. The main chain amide of Gly74 and Nd1 of Asn104 stabilise oxyanion hole.
Step 1. His195 deprotonates Ser47.
Step 2. Ser47 initiates a nucleophilic attack upon the carbonyl carbon of the substrate in an addition reaction.
Step 3. The oxyanion formed collapses, eliminating phosphocholine with concomitant deprotonation of His195.
Step 4. His195 deprotonates water, which initiates a nucleophilic attack upon the carbonyl carbon of the acyl-intermediate in an addition reaction.
Step 5. The oxyanion collapses, eliminating Ser47 with concomitant deprotonation of His195.
Chemical components: bimolecular nucleophilic addition, enzyme-substrate complex formation, intermediate terminated, overall product formed, native state of enzyme regenerated, enzyme-substrate complex cleavage, unimolecular elimination by the conjugate base, intermediate collapse, overall reactant used, intermediate formation, proton transfer
References: Probing the substrate specificity of the intracellular brain platelet-activating factor acetylhydrolase. (PMID:10469831); Brain acetylhydrolase that inactivates platelet-activating factor is a G-protein-like trimer (PMID:8985254); The catalytic subunit of bovine brain platelet-activating factor acetylhydrolase is a novel type of serine esterase. (PMID:8083218); Crystal Structures of Brain Group-VIII Phospholipase A2 in Nonaged Complexes with the Organophosphorus Nerve Agents Soman and Sarin†,‡ (PMID:19271773); The emerging roles of PAF acetylhydrolase (PMID:18838739)
